Caption: AngII and other agonists increase YAP activation in cardiomyocytes. YAP signals to repress MEF2 regulated gene expression. Thus when YAP is deleted (down regulated, turned off), MEF2 target genes are upregulated. This includes genes involved in differentiation as well as cJun, CaMKII and TLR4, all known to contribute to cardiac inflammation. CaMKII and inflammation also feedback to further enhance MEF2 activation
Paper: Cardiomyocyte YAP represses myocardial inflammation and fibrosis and restrains MEF2 regulated gene expression. Van K. Ninh, et al. Am J Physiol Heart Circ Physiol. 2025 Sep 01;329(3). PMC12338972, F10
Pathway figure: Proposed pathway by which cardiomyocyte YAP represses cardiac inflammation and fibrosis
